Pathway figure: Comparison between sea urchin skeletogenesis and vertebrate angiogenesis
Paper: Regulatory feedback between VEGF and ERK pathways controls tip-cell expression during sea urchin skeletogenesis. Tovah Nehrer, et al. Development. 2025 Jul 1;152(13). PMC12315553, F7

Caption: Comparison between sea urchin skeletogenesis and vertebrate angiogenesis. (A) During sea urchin skeletogenesis, VEGF is expressed in patches of ectodermal cells near lateral cell (LC) clusters, while VEGFR is expressed uniformly in the skeletogenic cells. (B) During skeletal elongation, the binding of VEGF to VEGFR triggers the ERK pathways, which in turn leads to the upregulation of skeletogenic regulatory and biomineralization-specific genes at the tips of the rods. Additionally, ERK receives inputs from FAK and ROCK during the elongation of the body rods (BR). (C) During vertebrate angiogenesis, hypoxic tissues release the VEGF ligand, which binds to VEGFR expressed on endothelial cell membranes. (D) The binding of VEGF to VEGFR activates the ERK pathway, which in turn activates the transcription factor Ets in addition to Delta, which promotes the differentiation of tip cells. Delta then binds to Notch receptors on adjacent cells, triggering their differentiation into stalk cells. These processes drive the sprouting of new blood vessels. AL, antero-lateral rods; DC, dorsal chain rods ; PO, post-oral rods
